Rb:E2F pathway
Perspectives in Cell Cycle Regulation: Lessons from an Anoxic Vertebrate. Kyle K. Biggar, et al. Curr Genomics. 2009 Dec;10(8):573-584. PMC2817888, F1

The Rb:E2F pathway. Sequential phosphorylation by kinase complexes Cyclin D:Cdk 4/6 and Cyclin E:Cdk 2, respectively, causes conformational changes to the Rb structure and release of E2F. The release of E2F is necessary for the expression of S-phases genes.
